D-arabinose Degradation (MetaCyc pathway class)

ModelSEED biochemistry holds 12 reactions in this class.

Broader classes: Sugar Alcohol Degradation; Sugar Degradation; Sugar Derivative Degradation; Carbohydrate Degradation; Secondary Metabolite Degradation; Degradation/Utilization/Assimilation

Pathways whose reactions all fall in this class (3):
- D-arabinose degradation I (5 reactions)
- D-arabinose degradation II (3 reactions)
- D-arabinose degradation III (6 reactions)